CDC25B (Homo sapiens): relations recorded in HumanCyc
These relations were computed from reaction records, so a cited paper may support only one of the underlying steps.

CDC25B catalyses a step that precedes the step catalysed by SELENOO [PMID 30270044]; TPST1 [PMID 9501187]; TPST2.